Automatic matches of the figure's words to Homo sapiens gene names (unchecked): CTNNB1, APC, CDH1

Caption: Pathway on the left is that of an active cell. The non-functional complex GSK/APC/Axin (see text) allows the accumulation of β-catenin in the cytoplasm and thus its entry into the nucleus, where it activates proto-oncogenes tcf /lef, which encode gene product potential oncoproteins TCF/LEF (see text). If the GSK/APC/Axin complex suffered loss-of-function mutations, the process continues constitutively expressed, and becomes irreversible. It renders the cell cycle non-responsive to negative control. The cell undergoes “malignant transformation”. If the fully functional GSK/APC/Axin complex switches itself on, phosphorylated β-catenin will be destroyed in the cytoplasm by ubiquitination and the cell rests (pathway on the right). Picture is drawn by Joerg Huelsken and is owned by Walter Birchmeier and Max Delbrück Center (MDC), Berlin, Germany. Copyright license issued by Josef Zens
Paper: The cell survival pathways of the primordial RNA–DNA complex remain conserved in the extant genomes and may function as proto-oncogenes. J. G. Sinkovics. Eur J Microbiol Immunol (Bp). 2015 Mar;5(1):25-43. PMC4397846, Fig. 1
Pathway figure: Pathway on the left is that of an active cell
